Pathway figure: Disrupted signaling pathways in ABC-DLBCL
Paper: Genetics of diffuse large B-cell lymphoma. Laura Pasqualucci, et al. Blood. 2018 May 24;131(21):2307-2319. PMC5969374, F5
Candidate Homo sapiens genes, from OCR of the figure and alias matching: CD79A, BCR, BTK, CD40, SYK, CARD11, BCL10, MYD88, MALT1, IRF4, MTOR, BCL6

Caption: Disrupted signaling pathways in ABC-DLBCL. ABC-DLBCL is defined by multiple genetic alterations that fuel malignant transformation by sustaining constitutive NF-κB activity downstream of the BCR and TLR, while blocking terminal B-cell differentiation. Genes directly targeted by these lesions are shown in blue (inactivation) and red (deregulated expression/activity), and symbols at the bottom denote gain-of-function and loss-of-function events. Upstream inhibitors of the BCR, PI3K, and NF-κB signal transduction pathway have shown promising effects in early clinical trials involving ABC-DLBCL patients. Modified from Pasqualucci and Dalla-Favera with permission.
